Caspase Inhibitors
Rattus norvegicus, Comparative Toxicogenomics Database, MeSH D061945

Caspase Inhibitors results in decreased activity of protein:
- Casp8 (PMID 15545282)

Interactions in context:
- Caspase Inhibitors inhibits the reaction [cadmium acetate results in increased expression of CASP12 protein modified form] (PMID 30605698)
- Caspase Inhibitors inhibits the reaction [cadmium acetate results in increased expression of CASP3 protein modified form] (PMID 30605698)
- [Caspase Inhibitors results in decreased activity of CASP8 protein] inhibits the reaction [Estradiol results in increased activity of CASP3 protein] (PMID 15545282)

Effects on cell and tissue processes:
- Caspase Inhibitors inhibits the reaction [cadmium acetate results in increased apoptotic nuclear changes], in Cerebral Cortex, Neurons, Cells, Cultured (PMID 30605698)
- Caspase Inhibitors inhibits the reaction [cadmium acetate results in increased positive regulation of neuron apoptotic process], in Cerebral Cortex, Neurons, Cells, Cultured (PMID 30605698)
